Uridine Diphosphate
Rattus norvegicus, Comparative Toxicogenomics Database, MeSH D014530

Effects on cell and tissue processes:
- 9-phenanthrol inhibits the reaction [Uridine Diphosphate results in increased channel activity], in Parenchymal Tissue, Arterioles, Muscle, Smooth (PMID 25099756)
- Uridine Diphosphate results in increased channel activity, in Parenchymal Tissue, Arterioles, Muscle, Smooth (PMID 25099756)
- 9-phenanthrol inhibits the reaction [Uridine Diphosphate results in increased membrane depolarization], in Parenchymal Tissue, Arterioles, Muscle, Smooth (PMID 25099756)
- Uridine Diphosphate results in increased membrane depolarization, in Parenchymal Tissue, Arterioles, Muscle, Smooth (PMID 25099756)
- [Carticaine affects pyrimidine nucleotide metabolic process] which results in decreased abundance of Uridine Diphosphate, in Schwann Cells, Cell Line, Transformed (PMID 39580065)
- [Lidocaine affects pyrimidine nucleotide metabolic process] which results in decreased abundance of Uridine Diphosphate, in Schwann Cells, Cell Line, Transformed (PMID 39580065)
